Organism: Thermoanaerobacterales
Source: RegPrecise 3
Regulator type: Transcription factor
Genomes: Thermoanaerobacter ethanolicus X514 (6 genes); Thermoanaerobacter italicus Ab9 (6 genes); Carboxydothermus hydrogenoformans Z-2901 (7 genes); Moorella thermoacetica ATCC 39073 (8 genes); Thermoanaerobacter tengcongensis MB4 (6 genes); Caldicellulosiruptor saccharolyticus DSM 8903 (6 genes); Anaerocellum thermophilum DSM 6725 (6 genes)
Most common sites: TTAGCACTCACATAAGTTGAGTGCTAA, TTAGCACTCAATCGAGTAGAGTGCTAA, TTAGCACTCAACTTGATTGAGTGCTAA, TTAGCACTCTATCGAAGTGAGTGCTAA, TTAGCACTCAACAAAAGAGAGTGCTAA, TTAGCACTCGGAACATAAGAGTGCTAA

Regulated gene orthologs, most conserved first:
- hrcA (Heat shock response transcriptional regulator HrcA, HrcA family): 7 of 7 genomes (Teth514_2081, Thit_0892, CHY_0412, Moth_0583, TTE0953, Csac_1750, Athe_1553)
- grpE (Heat shock protein GrpE): 7 of 7 genomes (Teth514_2080, Thit_0893, CHY_0414, Moth_0584, TTE0954, Csac_1751, Athe_1552)
- dnaK (Chaperone protein DnaK): 7 of 7 genomes (Teth514_2079, Thit_0894, CHY_0415, Moth_0585, TTE0955, Csac_1752, Athe_1551)
- dnaJ (Chaperone protein DnaJ): 7 of 7 genomes (Teth514_2078, Thit_0895, CHY_0416, Moth_0586, TTE0956, Csac_1753, Athe_1550)
- groS (Heat shock protein 60 family co-chaperone GroES): 7 of 7 genomes (Teth514_0512, Thit_0563, CHY_0806, Moth_2130, TTE0579, Csac_1291, Athe_2138)
- groL (Heat shock protein 60 family chaperone GroEL): 7 of 7 genomes (Teth514_0513, Thit_0564, CHY_0807, Moth_2129, TTE0580, Csac_1292, Athe_2137)
- groL2 (Heat shock protein 60 family chaperone GroEL): 1 of 7 genomes (CHY_0413)

Regulog: HrcA - Thermoanaerobacterales
Biological process: Heat shock response
Effector: Heat shock
Regulator family: HrcA
